Curated lipid reactions of one Homo sapiens enzyme (SwissLipids):

1. CMP-N-acetyl-beta-neuraminate + Ganglioside GM3 (d18:1) => H+ + CMP(2-) + Ganglioside GD3 (d18:1) (RHEA:41761)
2. Ganglioside GD3 (d18:1) + CMP-N-acetyl-beta-neuraminate => Ganglioside GT3 (d18:1) + H+ + CMP(2-) (RHEA:41765)
3. CMP-N-acetyl-beta-neuraminate + Ganglioside GD1a (d18:1) => Ganglioside GT1a (d18:1) + CMP(2-) + H+ (RHEA:41769)
4. Ganglioside GT1b (d18:1) + CMP-N-acetyl-beta-neuraminate => H+ + CMP(2-) + Ganglioside GQ1b (d18:1) (RHEA:41773)
5. CMP-N-acetyl-beta-neuraminate + Ganglioside GM1b (d18:1) => Ganglioside GD1c (d18:1) + CMP(2-) + H+ (RHEA:47577)

This is ST8SIA1 (Alpha-N-acetylneuraminide alpha-2,8-sialyltransferase, Q92185), Homo sapiens.